# PIGS
Organism: Homo sapiens

Complexes listed under this subunit:
HT_DM_Cluster280: OGFOD1, OVCA2, PIGS [Compleat; PMID 22036573]